# NAD-dependent protein deacetylase sirtuin-6 (gene SIRT6, UniProt Q8N6T7, HMDBP00903, locus 19p13.3); also called SIR2-like protein 6, Regulatory protein SIR2 homolog 6

Organism: Homo sapiens
EC: 2.3.1.-, 2.3.1.286, 2.4.2.-
Location: Nucleus; nucleoplasm
General function: Involved in zinc ion binding
Specific function: NAD-dependent protein deacetylase. Has deacetylase activity towards histone H3K9Ac and H3K56Ac. Modulates acetylation of histone H3 in telomeric chromatin during the S-phase of the cell cycle. Deacetylates histone H3K9Ac at NF-kappa-B target promoters and may down-regulate the expression of a subset of NF-kappa-B target genes. Acts as a corepressor of the transcription factor HIF1A to control the expression of multiple glycolytic genes to regulate glucose homeostasis. Required for genomic stability. Regulates the production of TNF protein. Has a role in the regulation of life span (By similarity). Deacetylation of nucleosomes interferes with RELA binding to target DNA. May be required for the association of WRN with telomeres during S-phase and for normal telomere maintenance. Required for genomic stability. Required for normal IGF1 serum levels and normal glucose homeostasis. Modulates cellular senescence and apoptosis. On DNA damage, promotes DNA end resection via deacetylation of RBBP8. Has very weak deacetylase activity and can bind NAD(+) in the absence of acetylated substrate.
Domains: SIR2 (PF02146)

## Reactions
NAD+an acetylprotein = Niacinamide + O-acetyl-ADP-ribose + a protein (experimental data)

## Associated metabolites
NAD; NADP; L-Arginine; Niacinamide; NADH; O-acetyl-ADP-ribose

## Gene Ontology
Biological process: regulation of double-strand break repair via homologous recombination; protein ADP-ribosylation
Cellular component: nucleoplasm; nuclear telomeric heterochromatin
Function: hydrolase activity, acting on carbon-nitrogen (but not peptide) bonds, in linear amides; nad binding; cation binding; nad or nadh binding; ion binding; metal ion binding; binding; nucleotide binding; catalytic activity; hydrolase activity; hydrolase activity, acting on carbon-nitrogen (but not peptide) bonds; transition metal ion binding; zinc ion binding
Molecular function: NAD+ binding; zinc ion binding; metal ion binding; NAD(P)+-protein-arginine ADP-ribosyltransferase activity; NAD+ ADP-ribosyltransferase activity; NAD-dependent histone deacetylase activity (H3-K9 specific)
Process: metabolic process; protein modification process; macromolecule modification; macromolecule metabolic process; post-translational protein modification; cellular process; biological regulation; regulation of biological process; regulation of metabolic process; regulation of macromolecule metabolic process; regulation of gene expression; regulation of transcription; chromatin silencing; gene silencing; protein amino acid deacetylation

## References
PMID 14702039, PMID 15489334, PMID 18669648, PMID 19413330, PMID 15057824, PMID 10873683, PMID 16079181, PMID 18337721, PMID 19135889, PMID 19625767